Sacituzumab (USAN/INN)
KEGG drug D10984

Properties
- Type: Peptide Monoclonal antibody
- Sequence: (Heavy chain) QVQLQQSGSE LKKPGASVKV SCKASGYTFT NYGMNWVKQA PGQGLKWMGW INTYTGEPTY TDDFKGRFAF SLDTSVSTAY LQISSLKADD TAVYFCARGG FGSSYWYFDV WGQGSLVTVS SASTKGPSVF PLAPSSKSTS GGTAALGCLV KDYFPEPVTV SWNSGALTSG VHTFPAVLQS SGLYSLSSVV TVPSSSLGTQ TYICNVNHKP SNTKVDKRVE PKSCDKTHTC PPCPAPELLG GPSVFLFPPK PKDTLMISRT PEVTCVVVDV SHEDPEVKFN WYVDGVEVHN AKTKPREEQY NSTYRVVSVL TVLHQDWLNG KEYKCKVSNK ALPAPIEKTI SKAKGQPREP QVYTLPPSRE EMTKNQVSLT CLVKGFYPSD IAVEWESNGQ PENNYKTTPP VLDSDGSFFL YSKLTVDKSR WQQGNVFSCS VMHEALHNHY TQKSLSLSPG K (Light chain) DIQLTQSPSS LSASVGDRVS ITCKASQDVS IAVAWYQQKP GKAPKLLIYS ASYRYTGVPD RFSGSGSGTD FTLTISSLQP EDFAVYYCQQ HYITPLTFGA GTKVEIKRTV AAPSVFIFPP SDEQLKSGTA SVVCLLNNFY PREAKVQWKV DNALQSGNSQ ESVTEQDSKD STYSLSSTLT LSKADYEKHK VYACEVTHQG LSSPVTKSFN RGEC (Disulfide bridge: H22-H96, H148-H204, H224-L214, H230-h230, H233-h233, H265-H325, H371-H429, h22-h96, h148-h204, h224-l214, h265-h325, h371-h429, L23-L88, L134-L194, l23-l88, l134-l194)

Efficacy
- Antineoplastic

Cross-references
- CAS: 1796566-95-4
- PubChem: 350078335
